3-hydroxy-4-methyl-anthranilate biosynthesis II (MetaCyc pathway; reactions matched in BKMS-react)

1. L-tryptophan + O2 = N-formyl-L-kynurenine
   enzyme: tryptophan 2,3-dioxygenase (EC 1.13.11.11) [Homo sapiens TDO2; Mus musculus Tdo2]; peptide-tryptophan 2,3-dioxygenase (EC 1.13.11.26); indoleamine 2,3-dioxygenase (EC 1.13.11.52) [Homo sapiens IDO1; Mus musculus Ido1; Saccharomyces cerevisiae S288C BNA2]
   note: natural substrates
   ids: KEGG R00678; MetaCyc RXN-8665; SABIO-RK 1058,1060; BRENDA BR37070,BS380639
2. S-adenosyl-L-methionine + 3-hydroxy-L-kynurenine = S-adenosyl-L-homocysteine + 3-hydroxy-4-methyl-L-kynurenine + H+
   enzyme:  (EC 2.1.1.M26)
   note: natural substrates
   ids: MetaCyc RXN-17499
3. N-formyl-L-kynurenine + H2O = formate + L-kynurenine
   enzyme: arylformamidase (EC 3.5.1.9) [Homo sapiens AFMID; Mus musculus Afmid; Saccharomyces cerevisiae S288C BNA7]
   note: natural substrates
   ids: KEGG R01959; MetaCyc ARYLFORMAMIDASE-RXN; SABIO-RK 2006; BRENDA BR22715
4. 3-hydroxy-4-methyl-L-kynurenine + H2O = 3-hydroxy-4-methylanthranilate + L-alanine + H+
   enzyme: kynureninase (EC 3.7.1.3) [Homo sapiens KYNU; Mus musculus Kynu; Saccharomyces cerevisiae S288C BNA5]
   note: natural substrates
   ids: MetaCyc RXN-17500
5. L-kynurenine + NADPH + H+ + O2 = 3-hydroxy-L-kynurenine + NADP+ + H2O
   enzyme: kynurenine 3-monooxygenase (EC 1.14.13.9) [Homo sapiens KMO; Mus musculus Kmo; Saccharomyces cerevisiae S288C BNA4]
   note: natural substrates
   ids: KEGG R01960; MetaCyc KYNURENINE-3-MONOOXYGENASE-RXN; SABIO-RK 2007; BRENDA BR33724,BS386517
Gene names in square brackets are Swiss-Prot proteins with that EC number.